Enzyme Activators
Rattus norvegicus, Comparative Toxicogenomics Database, MeSH D020536

Enzyme Activators results in increased activity of protein:
- Eif2ak3 (PMID 35028790)
- Rhoa (PMID 30158054)

Interactions in context:
- [Enzyme Activators results in increased activity of EIF2AK3 protein] inhibits the reaction [shikonin inhibits the reaction [Glutamic Acid results in increased expression of BAX protein]] (PMID 35028790)
- [Enzyme Activators results in increased activity of EIF2AK3 protein] inhibits the reaction [shikonin inhibits the reaction [Glutamic Acid results in increased cleavage of CASP12 protein]] (PMID 35028790)
- [Enzyme Activators results in increased activity of EIF2AK3 protein] inhibits the reaction [shikonin inhibits the reaction [Glutamic Acid results in increased expression of DDIT3 protein]] (PMID 35028790)

Effects on cell and tissue processes:
- Enzyme Activators results in decreased response to cocaine, in Nucleus Accumbens (PMID 30158054)
